NR1D1: innate immunity interactions
Curated in InnateDB. Organism: Homo sapiens.

- APP interacts with NR1D1 (physical association). protein array, PMID 21832049